Relations of Homo sapiens ACAD9 in Recon X, through Pathway Commons
These relations were computed from reaction records, so a cited paper may support only one of the underlying steps.

ACAD9 catalyses a step that follows the step catalysed by ACAA2 [PMID 2565344, 3035565, 7698750, 8276399, 9469587, 9819701 and 6 more]; ACADL [PMID 1047780, 2565344, 3035565, 7698750, 8276399, 8973539 and 8 more]; ACADM [PMID 1047780, 2565344, 3035565, 7698750, 8276399, 8973539 and 9 more]; ACADS [PMID 2565344, 3035565, 7698750, 8276399, 12359132, 12359260 and 1 more]; ACADSB [PMID 1047780, 2565344, 3035565, 7698750, 8276399, 8973539 and 7 more]; ACAT1 [PMID 676035, 2565344, 3035565, 7698750, 8276399, 12359132 and 2 more]; ACO1 [PMID 7061426, 7150652, 8717435, 11768308, 16906315]; ACO2 [PMID 7061426, 7150652, 8717435, 11768308, 16906315]; ACOT2 [PMID 2565344, 3035565, 7698750, 8276399, 11013297, 12359132 and 2 more]; ACOT7 [PMID 2565344, 3035565, 7698750, 8276399, 11013297, 12359132 and 2 more]; ACOX1 [PMID 1047780, 2565344, 3035565, 7698750, 8276399, 8973539 and 6 more]; ACSM1 [PMID 2565344, 3297476, 11470804]; ACSS1 [PMID 2565344, 3035565, 7061426, 7150652, 7698750, 8276399 and 7 more]; ACSS2 [PMID 7061426, 7150652, 8717435, 11768308, 16906315]; ACSS3 [PMID 7061426, 7150652, 8717435, 11768308, 16906315]; AK5 [PMID 10215863, 11768308]; ALDH6A1 [PMID 1527093, 2565344, 3035565, 7698750, 8276399, 10947204 and 3 more]; CMPK1 [PMID 10462544, 11768308, 11912132]; CPT2 [PMID 2565344]; CRAT [PMID 2565344, 3035565, 3759988, 7698750, 8276399, 11257506 and 3 more]; ECHS1 [PMID 2565344, 3035565, 7698750, 8276399, 12359132, 12359260 and 3 more]; ETFA [PMID 2565344, 3035565, 3170610, 7601336, 7698750, 8276399 and 3 more]; ETFB [PMID 2565344, 3035565, 3170610, 7601336, 7698750, 8276399 and 3 more]; HADH [PMID 2565344, 3035565, 7698750, 8276399, 12359132, 12359260 and 3 more]; HADHB [PMID 2565344, 3035565, 7698750, 8276399, 9469587, 9819701 and 4 more].
ACAD9 catalyses a step that follows the step catalysed by MLYCD [PMID 2565344, 3035565, 7698750, 8276399, 12123667, 12359132 and 3 more]; NME1 [PMID 11768308]; NME2 [PMID 11768308]; NME3 [PMID 11768308]; NME6 [PMID 11768308]; OTC [PMID 7061426, 7150652, 8717435, 11768308, 16906315]; RRM1 [PMID 11768308, 14729598]; RRM2 [PMID 11768308, 14729598]; SCP2 [PMID 2565344, 3035565, 7698750, 8276399, 10706581, 12359132 and 2 more]; SDHA [PMID 2565344, 3035565, 6945861, 7698750, 8276399, 12359132 and 2 more]; SDHB [PMID 2565344, 3035565, 6945861, 7698750, 8276399, 12359132 and 2 more]; SDHC [PMID 2565344, 3035565, 6945861, 7698750, 8276399, 12359132 and 2 more]; SDHD [PMID 2565344, 3035565, 6945861, 7698750, 8276399, 12359132 and 2 more]; SLC25A19 [PMID 11226231, 11768308].
ACAD9 catalyses a step that precedes the step catalysed by AK5 [PMID 10215863, 11768308]; AUH [PMID 2565344, 3035565, 7558027, 7698750, 8276399, 8824301 and 4 more]; CMPK1 [PMID 10462544, 11768308, 11912132]; ECHDC2 [PMID 2565344, 7558027, 9073515]; ECHS1 [PMID 2565344, 3035565, 7558027, 7698750, 8276399, 8824301 and 4 more]; ENTPD1 [PMID 2565344, 3081514]; ENTPD3 [PMID 2565344, 3081514]; ENTPD8 [PMID 2565344, 3081514]; HADHB [PMID 2565344, 3035565, 7558027, 7698750, 8276399, 8824301 and 4 more]; NME1 [PMID 11768308]; NME2 [PMID 11768308]; NME3 [PMID 11768308]; NME6 [PMID 11768308]; NT5C2 [PMID 8450671, 11768308]; SLC25A19 [PMID 11226231, 11768308].
ACAD9 controls consumption of (4-hydroxy-3-methoxyphenyl)acetaldehyde [PMID 1898068]; 2'-deoxyadenosine 5'-monophosphate(2-) [PMID 11768308]; FAD [PMID 2565344, 3035565, 7698750, 8276399, 12359132, 12359260 and 1 more]; butyryl-CoA(4-) [PMID 2565344]; dADP(3-) [PMID 11768308]; homovanillic acid [PMID 1898068]; propionyl-CoA(4-) [PMID 2565344, 3035565, 7698750, 8276399, 12359132, 12359260 and 1 more].
ACAD9 controls production of (4-hydroxy-3-methoxyphenyl)acetaldehyde [PMID 1898068]; 2'-deoxyadenosine 5'-monophosphate(2-) [PMID 11768308]; acryloyl-CoA(4-) [PMID 2565344, 3035565, 7698750, 8276399, 12359132, 12359260 and 1 more]; crotonoyl-CoA(4-) [PMID 2565344]; dADP(3-) [PMID 11768308]; homovanillic acid [PMID 1898068].